A compound

Properties:
* Formula: C31H36O12
* Exact mass: 600.2207
* Mol weight: 600.61

Reactions:
* Aquayamycin + dTDP-beta-L-rhodinose <=> this compound + dTDP (R06666)
* this compound + dTDP-beta-L-rhodinose <=> Urdamycin G + dTDP (R06667)

Pathways:
* Biosynthesis of type II polyketide products (map01057)
* Biosynthesis of secondary metabolites (map01110)

Classification:
* Glycosides > O-glycosides > Anthraquinone glycosides

Name of this compound: 100-2
KEGG compound C12408

Cross-references:
* PubChem: 582798
* NIKKAJI: J533.513B
